Reaction: H+ + NADPH + O2 + Progesterone <-> H2O + NADP+ + 11-Deoxycorticosterone (SABIO-RK)

Bos taurus: steroid 21-monooxygenase (EC 1.14.14.16), CYP21 (P00191). Source: Human Cytochrome P450 21A2, the Major Steroid 21-Hydroxylase: STRUCTURE OF THE ENZYME·PROGESTERONE SUBSTRATE COMPLEX AND RATE-LIMITING C-H BOND CLEAVAGE (PMID 25855791).
  H+ + NADPH + Progesterone + O2 => H2O + 11-Deoxycorticosterone + NADP+
Homo sapiens: steroid 21-monooxygenase (EC 1.14.14.16), CYP21A2 (P08686). Source: Human Cytochrome P450 21A2, the Major Steroid 21-Hydroxylase: STRUCTURE OF THE ENZYME·PROGESTERONE SUBSTRATE COMPLEX AND RATE-LIMITING C-H BOND CLEAVAGE (PMID 25855791).
  Progesterone + NADPH + O2 + H+ => NADP+ + H2O + 11-Deoxycorticosterone
  Progesterone + NADPH + H+ + O2 => NADP+ + 11-Deoxycorticosterone + H2O
Oryctolagus cuniculus: unspecific monooxygenase (EC 1.14.14.1), CYP2C5 (P00179). Source: Sulfaphenazole derivatives as tools for comparing cytochrome P450 2C5 and human cytochromes P450 2Cs: identification of a new high affinity substrate common to those enzymes (PMID 12767217).
  NADPH + Progesterone + O2 => NADP+ + H2O + 11-Deoxycorticosterone; tissue liver; inhibited by 4-Amido-N-(2-phenyl-2H-pyrazol-3-yl)-benzene sulfonamide; pH 7.6, 37 °C; concentration(Progesterone) 2e-05 M, concentration(4-Amido-N-(2-phenyl-2H-pyrazol-3-yl)-benzene sulfonamide) 2e-06 to 0.00025 M, Km(Progesterone) 4e-06 ± 1e-06 M, IC50(4-Amido-N-(2-phenyl-2H-pyrazol-3-yl)-benzene sulfonamide) 0.00015 M, kcat 0.2 s^-1
  O2 + NADPH + Progesterone => NADP+ + H2O + 11-Deoxycorticosterone; tissue liver; inhibited by 4-Methyl-N-(2-phenyl-2H-pyrazol-3-yl)-benzene sulfonamide; pH 7.6, 37 °C; concentration(4-Methyl-N-(2-phenyl-2H-pyrazol-3-yl)-benzene sulfonamide) 2e-06 to 0.00025 M, IC50(4-Methyl-N-(2-phenyl-2H-pyrazol-3-yl)-benzene sulfonamide) 0.00015 M, concentration(Progesterone) 2e-05 M, Km(Progesterone) 4e-06 ± 1e-06 M, kcat 0.2 s^-1
  Progesterone + O2 + NADPH => NADP+ + 11-Deoxycorticosterone + H2O; tissue liver; inhibited by 4-Amido-N-propyl-N-(2-phenyl-2H-pyrazol-3-yl)-benzene sulfonamide; pH 7.6, 37 °C; concentration(4-Amido-N-propyl-N-(2-phenyl-2H-pyrazol-3-yl)-benzene sulfonamide) 2e-06 to 0.00025 M, IC50(4-Amido-N-propyl-N-(2-phenyl-2H-pyrazol-3-yl)-benzene sulfonamide) 2.2e-05 M, kcat 0.2 s^-1, concentration(Progesterone) 2e-05 M, Km(Progesterone) 4e-06 ± 1e-06 M
  NADPH + Progesterone + O2 => 11-Deoxycorticosterone + H2O + NADP+; tissue liver; inhibited by 4-Amido-N-butanyl-N-(2-phenyl-2H-pyrazol-3-yl)-benzene sulfonamide; pH 7.6, 37 °C; concentration(4-Amido-N-butanyl-N-(2-phenyl-2H-pyrazol-3-yl)-benzene sulfonamide) 2e-06 to 0.00025 M, kcat 0.2 s^-1, IC50(4-Amido-N-butanyl-N-(2-phenyl-2H-pyrazol-3-yl)-benzene sulfonamide) 8e-06 M, concentration(Progesterone) 2e-05 M, Km(Progesterone) 4e-06 ± 1e-06 M
  Progesterone + O2 + NADPH => NADP+ + 11-Deoxycorticosterone + H2O; tissue liver; inhibited by 4-Methyl-N-methyl-N-(2-phenyl-2H-pyrazol-3-yl)-benzene sulfonamide; pH 7.6, 37 °C; concentration(Progesterone) 2e-05 M, IC50(4-Methyl-N-methyl-N-(2-phenyl-2H-pyrazol-3-yl)-benzene sulfonamide) 2e-05 M, concentration(4-Methyl-N-methyl-N-(2-phenyl-2H-pyrazol-3-yl)-benzene sulfonamide) 2e-06 to 0.00025 M, Km(Progesterone) 4e-06 ± 1e-06 M, kcat 0.2 s^-1
  O2 + Progesterone + NADPH => NADP+ + 11-Deoxycorticosterone + H2O; tissue liver; inhibited by m-Nitrophenyl-N-hydroxybutanyl-N-(2-phenyl-2H-pyrazol-3-yl)-benzene sulfonamide; pH 7.6, 37 °C; kcat 0.2 s^-1, IC50(m-Nitrophenyl-N-hydroxybutanyl-N-(2-phenyl-2H-pyrazol-3-yl)-benzene sulfonamide) 1.5e-05 M, concentration(Progesterone) 2e-05 M, concentration(m-Nitrophenyl-N-hydroxybutanyl-N-(2-phenyl-2H-pyrazol-3-yl)-benzene sulfonamide) 2e-06 to 0.00025 M, Km(Progesterone) 4e-06 ± 1e-06 M